Candidate Homo sapiens genes, from OCR of the figure and alias matching: DHCR7, STAR, CYP11A1, CYP17A1, CYP19A1, CYP21A2, CYP11B2, CYP11B1
Candidate Mus musculus genes, from OCR of the figure and alias matching: Dhcr7, Star, Cyp11a1, Cyp17a1, Cyp19a1, Cyp11b2, Cyp11b1, oh

Caption: The biochemical pathway of steroidogenesis. Glucocorticoid synthesis is in bold. DHCR7: 7-delta reductase; 3βHSD: 3β-hydroxysteroid dehydrogenase
Paper: Extra-adrenal glucocorticoid biosynthesis: Implications for autoimmune and inflammatory disorders. Radomir Slominski, et al. Genes Immun. ;21(3):150-168. PMC7276297, F1
Pathway figure: Biochemical pathway of steroidogenesis
